Protein: THEM4 (thioesterase superfamily member 4)
Species: Homo sapiens
Database: PhosphoSitePlus regulatory sites
Protein type: EC 3.1.2.2; Mitochondrial
UniProt: Q5T1C6

Modified sites with a known effect (2):
- S37 phosphorylation: RPELRSFsSEEVILK | function: intracellular localization | PMID 19604401
- S38 phosphorylation: PELRSFSsEEVILKD | function: intracellular localization | PMID 19604401
